NrtR - Pseudomonadaceae
Pseudomonadaceae, RegPrecise 3

Biological process: NAD biosynthesis
Effector: Adenosine diphosphate ribose
Regulator family: NrtR
Regulator type: Transcription factor
Regulation mode: repressor
Genomes: Pseudomonas aeruginosa PAO1 (5 genes); Pseudomonas fluorescens Pf-5 (6 genes); Pseudomonas entomophila L48 (3 genes); Pseudomonas mendocina ymp (4 genes)
Most common sites: ATAATTCATCACGTGAAATAA, TTATTTCACGTGATGAATTAT, TTGGTACATGACGTGTACCTT, AAAGTACATGACATATACTTT, AAAGTATATGTCATGTACTTT, AAGGTACACGTCATGTACCAA

Regulated gene orthologs, most conserved first:
- nrtR (Nudix-related transcriptional regulator NrtR): 4 of 4 genomes (PA4916, PFL_2464, PSEEN2060, Pmen_1413)
- pncA (Nicotinamidase (EC 3.5.1.19)): 4 of 4 genomes (PA4918, PFL_2466, PSEEN2059, Pmen_1412)
- pncB (Nicotinate phosphoribosyltransferase (EC 2.4.2.11)): 4 of 4 genomes (PA4919, PFL_2467, PSEEN2058, Pmen_1411)
- nadE (NAD synthetase (EC 6.3.1.5)): 3 of 4 genomes (PA4920, PFL_2468, Pmen_1410)
- nadD (Nicotinate-nucleotide adenylyltransferase (EC 2.7.7.18) ## bacterial NadD family): 2 of 4 genomes (PA4917, PFL_2465)
